5-((1,5-bis(4-methoxyphenyl)pyrazol-3-yl)dimethoxymethyl)-2-chlorobenzamide
Oryctolagus cuniculus, Comparative Toxicogenomics Database, MeSH C116824

5-((1,5-bis(4-methoxyphenyl)pyrazol-3-yl)dimethoxymethyl)-2-chlorobenzamide results in decreased activity of protein:
- ALOX5 (PMID 9831321)

Interactions in context:
- [5-((1,5-bis(4-methoxyphenyl)pyrazol-3-yl)dimethoxymethyl)-2-chlorobenzamide results in decreased activity of ALOX5 protein] which results in decreased abundance of Eicosanoids (PMID 9831321)
